MNXR162880: Triacylglycerol acylhydrolase (16:0/16:1(9Z)/16:0)

Reaction: hexadecanoate (MNXM108) + 1,2-Diacyl-sn-glycerol(16:0/16:1(9Z)) (MNXM1091511) = Triacylglycerol (16:0/16:1(9Z)/16:0) (MNXM1094176) + H2O (WATER)
Not balanced or not checked.
Compounds:
- hexadecanoate (MNXM108; chebi:7896), C16H31O2, charge -1, SMILES CCCCCCCCCCCCCCCC(=O)[O-]
- 1,2-Diacyl-sn-glycerol(16:0/16:1(9Z)) (MNXM1091511; biggM:12dgr1601619Z)
- Triacylglycerol (16:0/16:1(9Z)/16:0) (MNXM1094176; biggM:tag1601619Z160)
- H2O (WATER; mnx:WATER), H2O, charge 0, SMILES [H]O[H]

The same reaction in each source database:
- BiGG TAGAH_PALM_HDE_PALM_c (Triacylglycerol acylhydrolase (16:0/16:1(9Z)/16:0)): H+ + Hexadecanoate (n-C16:0) + 1,2-Diacyl-sn-glycerol(16:0/16:1(9Z)) = H2O H2O + Triacylglycerol (16:0/16:1(9Z)/16:0)
